# CAMK-unique family
Class: enzyme

Members:
1. CaM kinase like vesicle associated: CAMKV (CaM kinase like vesicle associated)
2. serine/threonine kinase 33: STK33 (serine/threonine kinase 33)
3. serine/threonine kinase 40: STK40 (serine/threonine kinase 40)